Organism: Mus musculus
Source: miRTarBase
Content: experimentally tested microRNA to target interactions; genes are those of the organism named

Weak evidence from HITS-CLIP聽, PMID 24038734 (1):
- Ptpn3 (protein tyrosine phosphatase, non-receptor type 3)

microRNA: hsa-miR-7854-3p
